MNXR153446: glutaryl-[acp]-methyl-ester:NADP+ oxidoreductase

Reaction: NADP(+) + Glutaryl-[acp] methyl ester = Enoylglutaryl-[acp] methyl ester + NADPH
Not balanced or not checked.
Compounds:
- NADP(+) (MNXM5; chebi:58349), C21H25N7O17P3, charge -3, SMILES NC(=O)C1=CC=C[N+]([C@@H]2O[C@H](COP(=O)([O-])OP(=O)([O-])OC[C@H]3O[C@@H](N4C=NC5=C4N=CN=C5N)[C@H](OP(=O)([O-])[O-])[C@@H]3O)[C@@H](O)[C@H]2O)=C1
- Glutaryl-[acp] methyl ester (MNXM727158; keggC:C20375), C6H9O3S*, charge 0, SMILES [*]SC(=O)CCCC(=O)OC
- Enoylglutaryl-[acp] methyl ester (MNXM727018; keggC:C20374), C6H7O3S*, charge 0, SMILES [*]SC(=O)/C=C/CC(=O)OC
- NADPH (MNXM738702; chebi:57783), C21H26N7O17P3, charge -4, SMILES NC(=O)C1=CN([C@@H]2O[C@H](COP(=O)([O-])OP(=O)([O-])OC[C@H]3O[C@@H](N4C=NC5=C4N=CN=C5N)[C@H](OP(=O)([O-])[O-])[C@@H]3O)[C@@H](O)[C@H]2O)C=CC1
EC numbers: 1.3.1.10 (enoyl-[acyl-carrier-protein] reductase (NADPH, Si-specific))

The same reaction in each source database:
- KEGG R10118 (glutaryl-[acp]-methyl-ester:NADP+ oxidoreductase): Enoylglutaryl-[acp] methyl ester + NADPH + H+ <=> Glutaryl-[acp] methyl ester + NADP+
- ModelSEED rxn40017 (glutaryl-[acp]-methyl-ester:NADP+ oxidoreductase): NADPH + H+ + Enoylglutaryl-[acp] methyl ester = NADP + Glutaryl-[acp] methyl ester
